3-sulfopropanediol degradation II (MetaCyc pathway; reactions matched in BKMS-react)

- (2S)-3-sulfopropanediol dehydratase (EC 4.2.1.177): (2S)-2,3-dihydroxypropane-1-sulfonate = 3-oxopropane-1-sulfonate + H2O
   note: natural substrates
   ids: MetaCyc RXN-22109; BRENDA BR53304
-  (EC 1.1.1.M66): 3-hydroxypropane-1-sulfonate + NAD+ = 3-oxopropane-1-sulfonate + NADH + H+
   note: natural substrates
   ids: MetaCyc RXN-22110
Gene names in square brackets are Swiss-Prot proteins with that EC number.